Role for Plant-Derived Antioxidants in Attenuating Cancer Cachexia
Role for Plant-Derived Antioxidants in Attenuating Cancer Cachexia. Wenlan Li, et al. Antioxidants (Basel). 2022 Feb;11(2):183. PMC8868096, F2

Sulforaphane (SFN) activates the Nrf2 signaling pathway. Under normal conditions, Nrf2 localizes to the cytoplasm, where its activity is suppressed by Keap1. When cells experience extensive oxidative stress, Nrf2 is released from the Keap1 complex and translocates into the nucleus, where it promotes antioxidant and detoxifying gene expression via the antioxidant response element (ARE) complex []. SFN regulates activation of Nrf2 and increases the rate of nuclear translocation of Nrf2 []. SFN activates Nrf2 via direct modification of critical Keap1 cysteines, such as Cys 151 []. SFN can also de-methylate the promoter region of Nrf2 and accelerate Nrf2 protein synthesis [,]. Phosphorylated Nrf2 also inhibits phosphorylation of Smad2/3 in the transforming growth factor-β (TGF-β) signaling pathway linked to an attenuation of tissue fibrosis progression []. In addition, SFN can increase protein synthesis and decrease protein degradation via activation of the protein kinase B (Akt)/Forkhead box O1 (FoxO1) signaling pathway []. Figure created using Biorender.com, accessed on 7 November 2021.

Text mining of the figure suggests these Homo sapiens genes: SFN, HMOX1, NQO1, KEAP1
Text mining of the figure suggests these Mus musculus genes: Sfn, 106821731, Smad2, Smad3, Hmox1, Ie, Nqo1, Keap1
